B3galt1 (MGI:MGI:1349403)
Organism: Mus musculus
Type: Gene Ontology causal activity model

Annotated activities:
- B3galt1 has N-acetyl-beta-D-glucosaminide beta-(1,3)-galactosyltransferase activity [PMID 9417047]
- B3galt1 acts causally upstream of or within oligosaccharide biosynthetic process [PMID 9417047]
Other statements:
- B3galt1 (located in Golgi membrane) [PMID 11042173]
- N-acetyl-beta-D-glucosaminide beta-(1,3)-galactosyltransferase activity